Smolen2002_CircClock (BioModels BIOMD0000000025)

Organism: Drosophila melanogaster
Publication: PMID 12414672
Annotated as: KEGG dme04710, GO:0032922

Compartments: CELL (size 1e-15) GO:0005623

Species
- EmptySet: initial 0; fixed
- Per: initial 5e-16; UniProt P07663 per
- dClk: initial 1e-16; UniProt P07663 per; UniProt O61735 Clk
- free dClk: symbol dClkF; initial 0; UniProt O61735 Clk

Reactions
1. Per production: EmptySet => Per
   modifier: free dClk
   rate = Vsp * dClkF_tau1 / (K1 + dClkF_tau1) * CELL
   GO:0006412
2. dClk production: EmptySet => dClk
   modifier: free dClk
   rate = CELL * Vsc * K2 / (K2 + dClkF_tau2)
   GO:0006412
3. Per degradation: Per => EmptySet
   rate = kdc * Per * CELL
   GO:0030163
4. dClk degradation: dClk => EmptySet
   rate = kdp * dClk * CELL
   GO:0030163

Rules and equations
- dClkF = {0 if dClk - Per < 0; otherwise dClk - Per}
- dClkF_tau1 = {0 if delay(dClk, tau1) - delay(Per, tau1) < 0; otherwise delay(dClk, tau1) - delay(Per, tau1)}
- dClkF_tau2 = {0 if delay(dClk, tau2) - delay(Per, tau2) < 0; otherwise delay(dClk, tau2) - delay(Per, tau2)}

Parameters
tau1 = 10 hour (new default); tau2 = 10 hour (new default); Vsp = 0.5 nM per hr; K1 = 0.3 nM; Vsc = 0.25 nM per hr; K2 = 0.1 nM; kdc = 0.5 per hr; kdp = 0.5 per hr